DNAAF19
Organism: Homo sapiens
Identifier: Q8IW40
Protein name: Dynein axonemal assembly factor 19

Regulation collected from pathway and interaction resources:
- AR (Androgen receptor) regulates transcription of DNAAF19 [HTRIdb; PMID 20610535]
- Binding partners, no direction known: VAC14 [HuRI, IntAct; PMID 25416956, 29892012, 31515488, 32296183]

Intercellular roles and location: ecm, intracellular